# ATP synthase / thiamin triphosphate synthase

Organism: Escherichia coli K-12

## Subunits
ATP synthase subunit c (atpE, UniProt P68699), 10 copies. Involved in hydrogen ion transmembrane transporter activity. Key component of the F(0) channel; it plays a direct role in translocation across the membrane. A homomeric c-ring of 10 subunits forms the central stalk rotor element with the F(1) delta and epsilon subunits.
ATP synthase subunit b (atpF, UniProt P0ABA0), 2 copies. Involved in hydrogen ion transmembrane transporter activity. Component of the F(0) channel, it forms part of the peripheral stalk, linking F(1) to F(0).
ATP synthase subunit a (atpB, UniProt P0AB98). Involved in hydrogen ion transmembrane transporter activity. Key component of the proton channel; it plays a direct role in the translocation of protons across the membrane.
ATP synthase epsilon chain (atpC, UniProt P0A6E6). Involved in hydrogen ion transporting ATP synthase activity, rotational mechanism. Produces ATP from ADP in the presence of a proton gradient across the membrane.
ATP synthase subunit delta (atpH, UniProt P0ABA4). Involved in hydrogen ion transporting ATP synthase activity, rotational mechanism. This protein is part of the stalk that links CF(0) to CF(1). It either transmits conformational changes from CF(0) to CF(1) or is implicated in proton conduction.
ATP synthase subunit alpha (atpA, UniProt P0ABB0), 3 copies, EC 3.6.3.14. Involved in ATP binding. Produces ATP from ADP in the presence of a proton gradient across the membrane. The alpha chain is a regulatory subunit.
ATP synthase gamma chain (atpG, UniProt P0ABA6). Involved in hydrogen ion transporting ATP synthase activity, rotational mechanism. Produces ATP from ADP in the presence of a proton gradient across the membrane. The gamma chain is believed to be important in regulating ATPase activity and the flow of protons through the CF(0) complex.
ATP synthase subunit beta (atpD, UniProt P0ABB4), 3 copies, EC 3.6.3.14. Involved in nucleotide binding. Produces ATP from ADP in the presence of a proton gradient across the membrane. The catalytic sites are hosted primarily by the beta subunits.

## Reactions catalysed
Adenosine diphosphate + Phosphate + 4 Hydrogen Ion <=> Water + 3 Hydrogen Ion + Adenosine triphosphate